L-proline biosynthesis in Chelativorans sp. (strain BNC1)

Class: Amino-acid biosynthesis

Sub-pathway: L-glutamate 5-semialdehyde from L-glutamate
Step 1 of 2: Glutamate 5-kinase, gene proB (Meso_3457), UniProt Q11CP7, EC 2.7.2.11
  L-glutamate + ATP = L-glutamyl 5-phosphate + ADP [RHEA:14877]
  Location: Cytoplasm
  Function: Catalyzes the transfer of a phosphate group to glutamate to form L-glutamate 5-phosphate.
  Evidence for the pathway: by sequence model
Step 2 of 2: Gamma-glutamyl phosphate reductase, gene proA (Meso_3456), UniProt Q11CP8, EC 1.2.1.41
  L-glutamate 5-semialdehyde + phosphate + NADP(+) = L-glutamyl 5-phosphate + NADPH + H(+) [RHEA:19541]
  Location: Cytoplasm
  Evidence for the pathway: by sequence model
